MIBiG BGC0000658: 2-methylisoborneol

Organism: Streptomyces griseus subsp. griseus NBRC 13350 (NCBI taxon 455632)
Biosynthetic class: terpene
Locus: AP009493.1, positions 1490671-1492896
Annotation: completeness unknown, quality questionable.

Compounds
2-methylisoborneol: C11H20O, 168.1514 Da; SMILES CC1(C2CCC1(C(C2)(C)O)C)C; database ids pubchem:16913

Genes, in cluster order
SGR_1268 (BAG18097.1; 292 aa, - strand): putative methyltransferase. predicted role: biosynthetic, additional
SGR_1269 (BAG18098.1; 437 aa, - strand): conserved hypothetical protein. predicted role: biosynthetic; domains Terpene_synth_C

References: PMID 17369815